# hsa-miR-151b

Organism: Homo sapiens
Source: miRTarBase
Content: experimentally tested microRNA to target interactions; genes are those of the organism named

Weak evidence from HITS-CLIP, PMID 19536157 (1):
CBLB

Weak evidence from HITS-CLIP, PMID 23313552 (6):
GARIN1A, YME1L1, KRT80, MANSC1, UBE2Z, LYRM4

Weak evidence from HITS-CLIP, PMID 28735896 (1):
- GPER1 (G protein-coupled estrogen receptor 1)

Weak evidence from PAR-CLIP, PMID 20371350 (4):
- AKT2 (AKT serine/threonine kinase 2)
- CDC50B (cell division cycle 50 P4-ATPase accessory subunit B)
- CRMP1 (collapsin response mediator protein 1)
- SLPI (secretory leukocyte peptidase inhibitor)

Weak evidence from PAR-CLIP, PMID 21572407 (3):
RAB5IF HOXA3 PPP1R3B

Weak evidence from PAR-CLIP, PMID 23446348 (3):
- ARHGDIA (Rho GDP dissociation inhibitor alpha)
- FKBP1A (FKBP prolyl isomerase 1A)
- GDI1 (GDP dissociation inhibitor 1)

Weak evidence from PAR-CLIP, PMID 23592263 (7):
BCL7A ERGIC2 LGALS3BP RFX2 SLC39A9 SLC6A1 SMYD1

Weak evidence from PAR-CLIP, PMID 24398324 (1):
- BARX1 (BARX homeobox 1)

Weak evidence from PAR-CLIP, PMID 26701625 (15):
- ADIRF (adipogenesis regulatory factor)
- ALDOA (aldolase, fructose-bisphosphate A)
- ATPAF1 (ATP synthase mitochondrial F1 complex assembly factor 1)
- CAMTA2 (calmodulin binding transcription activator 2)
- CAPN1 (calpain 1)
- CBX6 (chromobox 6)
- MEPCE (methylphosphate capping enzyme)
- OGDH (oxoglutarate dehydrogenase)
- PABPN1 (poly(A) binding protein nuclear 1)
- PLEKHM1 (pleckstrin homology and RUN domain containing M1)
- SPEF1 (sperm flagellar and cilia associated 1)
- STK35 (serine/threonine kinase 35)
- TMUB1 (transmembrane and ubiquitin like domain containing 1)
- UNC93B1 (unc-93B1 regulator of TLR signaling)
- ZNF469 (zinc finger protein 469)

Weak evidence from PAR-CLIP, PMID 27292025 (1):
ERGIC1
